FBXO9 (F-box protein 9)
Homo sapiens, UbiBrowser, known E3 ligase substrates

E3 family: F-box

Substrates (3):
- NEUROG2 (neurogenin 2): Consistently, overexpression of Fbxo9 in NC progenitors down-regulated Neurog2 protein expression through ubiquitination and promoted the glial lineage at the expense of neuronal differentiation, whereas Fbxo9 knockdown resulted in the opposite phenomenon; PMID 32029586
- TELO2 (telomere maintenance 2): PMID 24658274
- TTI1 (TELO2 interacting protein 1): PMID 24658274
